Relations of Homo sapiens CHP1 in Comparative Toxicogenomics Database, through Pathway Commons
This database curates links between chemicals and genes. Its gene-to-gene pairs are inferred by rule, often only because both genes are linked to the same chemical, so the cited papers may not show a direct effect.

CHP1 has its state changed by AQP7 [PMID 11972053, 32406909]; AQP9 [PMID 11972053, 19341753, 32406909]; AS3MT [PMID 28537708, 32406909]; CTSL [PMID 23968587, 32406909]; GSTO1 [PMID 16930657, 32406909]; PNP [PMID 12928150, 19248796, 32406909]; SLCO1B1 [PMID 16479312, 32406909].
CHP1 is affected by 5-aza-2'-deoxycytidine [PMID 17630775]; 8-Br-cAMP [PMID 22079614]; Bisphenol B [PMID 34186270]; FR900359 [PMID 37730182]; N(alpha)-methyl-L-tryptophan [PMID 31054353]; aflatoxin B1 [PMID 30157460]; amphotericin B [PMID 28534445]; arsenite(3-) [PMID 32406909]; benzo[a]pyrene [PMID 30157460]; benzo[a]pyrene diol epoxide I [PMID 19150397]; bisphenol A [PMID 34186270]; bisphenol F [PMID 34186270]; cyclosporin A [PMID 25562108]; doxorubicin [PMID 29803840]; isotretinoin [PMID 20436886]; ivermectin [PMID 32959892]; nickel atom [PMID 24768652]; paracetamol [PMID 26690555, 33387578]; sunitinib [PMID 31533062]; trichostatin A [PMID 28542535]; urethane [PMID 28818685]; valproic acid [PMID 15901671, 29154799].
CHP1 is in a complex with G3BP1.